A compound

Properties
  Formula: C30H52O
  Exact mass: 428.4018
  Mol weight: 428.73

Reactions
  Squalene + H2O <=> this compound (R02875, EC 4.2.1.123)

Pathways
  Sesquiterpenoid and triterpenoid biosynthesis (map00909)
  Biosynthesis of secondary metabolites (map01110)

Classification
  Lipids > PR  Prenol lipids > PR01 Isoprenoids > PR0106 C30 isoprenoids (triterpenes) > PR010622 Gammacerane triterpenoids
  Phytochemical compounds > Terpenoids > Triterpenoids (C30) > Hopanes

The compound described above: Tetrahymanol
KEGG compound C06083

Cross-references
  CAS: 2130-17-8
  PubChem: 8349
  LIPIDMAPS: LMPR0106210001 LMPR0106220001
  NIKKAJI: J14.985C
